zopiclone N-oxide
Homo sapiens, Comparative Toxicogenomics Database, MeSH C053228

Interactions in context:
- CYP3A4 protein results in increased abundance of zopiclone N-oxide (PMID 27320963)
